Cebpa (MGI:MGI:99480)
GO-CAM causal activity model. Organism: Mus musculus.

Annotated activities:
- Cebpa has DNA binding [PMID 12821655]
- Cebpa has DNA binding; occurs in liver [PMID 15073037]
- Cebpa has DNA-binding transcription factor activity [PMID 17213233]
- Cebpa has DNA-binding transcription factor activity, RNA polymerase II-specific; input Apob; occurs in intestine [PMID 10859308]
- Cebpa has chromatin binding; input Pck1 [PMID 22780989]
- Cebpa has identical protein binding; input Cebpa [PMID 12821655]
- Cebpa acts causally upstream of or within regulation of transcription by RNA polymerase II [PMID 18632661]
- Cebpa acts causally upstream of or within Notch signaling pathway [PMID 25446530]
- Cebpa acts causally upstream of or within negative regulation of cell population proliferation [PMID 15073037]
- Cebpa acts causally upstream of or within urea cycle [PMID 17213233]
- Cebpa acts causally upstream of or within cellular response to lithium ion [PMID 15673614]
- Cebpa acts causally upstream of or within brown fat cell differentiation (results in acquisition of features of adipocyte) [PMID 18492766]
- Cebpa acts causally upstream of or within fat cell differentiation [PMID 12502791]
- Cebpa acts causally upstream of or within inner ear development [PMID 21795542]
- Cebpa acts causally upstream of or within positive regulation of osteoblast differentiation [PMID 15175325]
- Cebpa acts causally upstream of or within liver development [PMID 17021047]
- Cebpa acts causally upstream of or within embryonic placenta development (results in development of extraembryonic component) [PMID 15509779]
- Cebpa acts causally upstream of or within cell maturation (occurs in lung epithelium; results in maturation of epithelial cell of lung) [PMID 16467360]
- Cebpa acts causally upstream of or within cellular response to tumor necrosis factor [PMID 1618860]
- Cebpa acts causally upstream of or within mitochondrion organization [PMID 11940593]
- Cebpa acts causally upstream of or within white fat cell differentiation (occurs in embryo) [PMID 15130516]
- Cebpa acts causally upstream of or within regulation of DNA-templated transcription [PMID 10075730]
- Cebpa acts causally upstream of or within negative regulation of transcription by RNA polymerase II (occurs in intestine; input Apob) [PMID 10859308]
- Cebpa acts causally upstream of or within fat cell differentiation (results in acquisition of features of fibroblast) [PMID 12037571]
- Cebpa acts causally upstream of or within macrophage differentiation (results in acquisition of features of macrophage) [PMID 15073037]
- Cebpa acts causally upstream of or within regulation of cell population proliferation [PMID 17021047]
- Cebpa acts causally upstream of or within white fat cell differentiation (occurs in white fat) [PMID 15130516]
- Cebpa acts causally upstream of or within lung development (results in development of lung epithelium) [PMID 16467360]
- Cebpa acts causally upstream of or within positive regulation of fat cell differentiation [PMID 10937998]
- Cebpa acts causally upstream of or within positive regulation of transcription by RNA polymerase II [PMID 7959007]
- Cebpa acts causally upstream of or within obsolete cellular response to organic cyclic compound [PMID 12055200]
- Cebpa acts causally upstream of or within cholesterol metabolic process [PMID 18974039]
- Cebpa acts causally upstream of or within positive regulation of DNA-templated transcription [PMID 17213233]
- Cebpa has protein binding; input Rb1 [PMID 10082561]
- Cebpa has protein binding; input Rbl1 [PMID 10082561]
- Cebpa has protein binding; input Nkx2-1 [PMID 18632661]
- Cebpa has transcription cis-regulatory region binding [PMID 18632661]
Other statements:
- Cebpa (located in nucleus (part of endodermal cell; part of extraembryonic component)) [PMID 15519652]
- Cebpa (located in nucleus (part of epidermis; part of keratinocyte)) [PMID 18824566]
- Cebpa (located in nucleus (part of hepatocyte; part of hepatic primordium)) [PMID 15519652]
- Cebpa (located in nucleus (part of hepatocyte; part of liver)) [PMID 15519652]
- Cebpa (located in nucleus (part of liver)) [PMID 15073037]
- Cebpa (located in nucleus) [PMID 21669876]
- Cebpa (part of transcription regulator complex) [PMID 12861022]